Organism: Homo sapiens
Source: Phospho.ELM

Substrates and sites (5):
- EIF4B (eukaryotic translation initiation factor 4B): S422 TQERERSRTGSESSQTGTSTT; PMID 15071500
- RPS6KB1 (ribosomal protein S6 kinase B1): T412 ESANQVFLGFTYVAPSVLESV; PMID 15388791, 12183455
- MTOR (mechanistic target of rapamycin kinase): T2446 TKGNKRSRTRTDSYSAGQSVE; S2448 GNKRSRTRTDSYSAGQSVEIL; PMID 15905173
- POLDIP3 (DNA polymerase delta interacting protein 3): S383 KESELPRRVNSASSSNPPAEV; PMID 15341740
- RPS6 (ribosomal protein S6): S235 QEQIAKRRRLSSLRASTSKSE; S236 EQIAKRRRLSSLRASTSKSES; PMID 17360704

Kinase or kinase group: p70S6K
